early endosome
Organism: Homo sapiens
Source: HumanCellMap, localization

Members (143):
- ABCB1, AFTPH, AGFG2, AHNAK2, AKAP10, ANKFY1, AP1AR, AP4E1, APBB1, APBB2, APPL1, ARFGEF1, ARFGEF2, ATG2A, ATP9A, BLTP3B, BNIP2, CHML, CLEC16A, COLEC12, CRACR2A, DAPK1, DCTN6, DENND4A, DENND4C, DENND5A, DENND5B, DIAPH2, DMXL1, DMXL2, DNAJC13, ECE1, EVI5, EVI5L, EXOC1, EXOC2, EXOC3, EXOC4, EXOC5, EXOC6, EXOC6B, EXOC7, FAM91A1, FCGRT, FHIP1A, FHIP1B, GDI2, GPRC5A, GPRC5C, GRIPAP1
- HACE1, HEATR5A, HEATR5B, HEG1, HTT, INPP5B, INPP5F, KALRN, KIAA1549, KIF13A, KIF13B, KIF5A, LMTK2, LRP1, LRP2, LRP4, LRP8, MADD, MICALL1, MRC2, MTMR6, MYO5A, MYO5B, NBEA, NBEAL2, NIPAL3, OSBPL10, OSBPL11, OSBPL9, OXR1, PI4KB, PODXL2, PPP1R21, PPP1R37, PTCH1, PTPRJ, RAB11FIP1, RAB11FIP2, RAB11FIP3, RAB11FIP5, RAB19, RAB3IL1, RAB3IP, RAB4B, RAB5C, RABEP1, RABGAP1, RABGAP1L, RABGEF1, RABL6
- RALGAPA1, RALGAPA2, RALGAPB, RASEF, RBSN, RILPL1, SCARA3, SCHIP1, SCYL2, SEMA4C, SH3BP5, SLC12A6, SLC1A1, SLC9A7, SLCO4C1, SMO, SNX30, SPIRE2, SV2A, SYNRG, SYTL4, SYTL5, TBC1D1, TBC1D12, TBC1D2B, TECPR2, THSD1, THUMPD3, TMEM102, TPRA1, TRAPPC10, TRAPPC9, USP32, VIPAS39, VPS33B, VPS50, VPS51, VPS52, VPS53, VPS8, WDFY3, WDR44, WDR7